NEDD1: innate immunity interactions
Curated in InnateDB. Organism: Homo sapiens.

- NEDD1 interacts with POLR2F (transcriptional regulation; NEDD1 dna). chromatin immunoprecipitation assay, lymphocyte, Burkitt lymphoma cell line, PMID 23994473